Reaction: (9Z,12Z,15Z)-octadecatrienoate (MNXM1108303) + NADPH (MNXM738702) = NADP(+) (MNXM5) + cis-9-octadecenal (MNXM737572) + H2O (WATER)
Not balanced or not checked.
Compounds:
- (9Z,12Z,15Z)-octadecatrienoate (MNXM1108303; chebi:32387), C18H29O2, charge -1, SMILES CC/C=C\C/C=C\C/C=C\CCCCCCCC(=O)[O-]
- NADPH (MNXM738702; chebi:57783), C21H26N7O17P3, charge -4, SMILES NC(=O)C1=CN([C@@H]2O[C@H](COP(=O)([O-])OP(=O)([O-])OC[C@H]3O[C@@H](N4C=NC5=C4N=CN=C5N)[C@H](OP(=O)([O-])[O-])[C@@H]3O)[C@@H](O)[C@H]2O)C=CC1
- NADP(+) (MNXM5; chebi:58349), C21H25N7O17P3, charge -3, SMILES NC(=O)C1=CC=C[N+]([C@@H]2O[C@H](COP(=O)([O-])OP(=O)([O-])OC[C@H]3O[C@@H](N4C=NC5=C4N=CN=C5N)[C@H](OP(=O)([O-])[O-])[C@@H]3O)[C@@H](O)[C@H]2O)=C1
- cis-9-octadecenal (MNXM737572; metacycM:CPD-12667), C18H34O, charge 0, SMILES CCCCCCCC/C=C\CCCCCCCC=O
- H2O (WATER; mnx:WATER), H2O, charge 0, SMILES [H]O[H]

The same reaction in each source database:
- ModelSEED: H2O + NADP + 9-octadecenal = NADPH + 6 H+ + Linolenate

Names: aldehyde dehydrogenase [NAD(P)+]; ALDEHYDE-DEHYDROGENASE-NADORNOP+-RXN.c.metaexp.CPD-12667_LINOLENIC_ACID_NADP_NADPH; ALDH; aldehyde:NAD(P)+ oxidoreductase; aldehyde dehydrogenase [NAD(P)(+)]
EC numbers: 1.2.1.5 (aldehyde dehydrogenase [NAD(P)(+)])
Source identifiers: ModelSEED rxn36470
MetaNetX MNXR181787
